# 3-dehydro-bile acid delta(4,6)-reductase (gene BAIN, UniProt B0NAQ4, HMDBP12671)

Organism: [Clostridium] scindens ATCC 35704
EC: 1.3.1.114
Specific function: Involved in the secondary bile acid metabolism. Catalyzes two subsequent reductions of the double bonds within the bile acid A/B rings of 3-oxochol-4,6-dien-24-oyl-CoA and 12alpha-hydroxy-3-oxochol-4,6-dien-24-oyl-CoA to yield 3-oxocholan-24-oyl-CoA and 12alpha-hydroxy-3-oxocholan-24-oyl-CoA, respectively.

## Associated metabolites
Bile acid

## Pathways
bile acid degradation

## Gene Ontology
Biological process: bile acid catabolic process; lipid catabolic process
Molecular function: oxidoreductase activity

## References
PMID 29217478